Echinocandin B biosynthetic cluster protein J (gene ECDJ, UniProt K0DZ91, HMDBP13369)

Organism: Aspergillus sp. ATCC 58397
Specific function: Part of the gene cluster that mediates the biosynthesis of echinocandin B, a fungal lipidated cyclic hexapeptide that acts as an antifungal agent (PubMed:22998630). Linoleoyl-AMP, produced by the fatty-acyl-AMP ligase ecdI, is transferred to the initiation carrier domain (T0) of ecdA (PubMed:22998630). The linoleoyl-S-phosphopantetheinyl-T0 is sequentially extended with L-ornithine, L-threonine, L-proline, L-homotyrosine, L-threonine, and 4R-methyl-L-proline to form the linear hexapeptide (PubMed:22998630). Thereafter, the terminal condensation (C7) performs macrocyclization of the NRPS product and the cyclic scaffold is released from ecdA (PubMed:22998630). All six of the amino acid residues are hydroxylated, including 4R,5R-dihydroxy-L-ornithine, 4R-hydroxyl-L-proline, 3S,4S-dihydroxy-L-homotyrosine, and 3S-hydroxyl-4S-methyl-L-prolin (PubMed:22998630). In the pathway, all the hydroxylation reactions are proposed to occur following completion of the cyclic peptide, so the unhydroxylated precursor produced by ecdA will undergo six rounds of hydroxylation (PubMed:22998630). Five hydroxylase genes (ecdG, ecdH, ecdK, htyE and htyF) are embedded within the echinocandin B (ecd) and L-homotyrosine (hty) clusters (PubMed:22998630).

Associated metabolites
Echinocandin B

References
PMID 22998630